Pathway figure: Metabolic pathways and Snail target enzymes of catabolic metabolism
Paper: Breast Cancer Subtypes Underlying EMT-Mediated Catabolic Metabolism. Eunae Sandra Cho, et al. Cells. 2020 Sep;9(9):2064. PMC7563728, F1
Automatic matches of the figure's words to Homo sapiens gene names (unchecked): TIGAR, FBP2, F2, TKT, FBP1, TALDO1

Caption: Metabolic pathways and Snail target enzymes of catabolic metabolism. Representative metabolic intermediates and enzymes of PPP, FAO, and the glycolytic pathway that constitute cancer cell catabolic metabolism in glucose-derived conditions are illustrated. Key metabolic enzymes (PFK-1, FBP1, and ACC2) targeted by EMT transcription factor Snail during catabolism are highlighted. Metabolic interaction between PPP, FAO, and the glycolytic pathway via key enzyme regulation induces the overall carbon flux toward catabolism and promotes cell survival via ATP and NADPH production. Abbreviations: PPP, pentose phosphate pathway; Glc, glucose; G6P, glucose 6-phosphate; 6PG, 6-phosphogluconate; Ribu5P, ribulose-5-phosphate; NADPH, reduced nicotinamide adenine dinucleotide phosphate; Ribo5P, ribose-5-phosphate; Xylulose5P, Xylulose 5-phosphate; GADP, glyceraldehyde 3-phosphate; TKT, transketolase; TALDO1, transaldolase 1; Sedo7P, sedoheptulose-7P; Ery4P, erythrose 4-phosphate; F6P, fructose 6-phosphate; F2,6-BP, fructose 2,6-bisphosphate; TIGAR, TP53-induced glycolysis and apoptosis regulator; PFK, phosphofructokinase; FBP, fructose 1,6-bisphosphatase; F1,6BP, fructose 1,6-bisphosphate; DHAP, dihydroxyacetone phosphate; PEP, phosphoenolpyruvate; PKM2, pyruvate kinase M2; AMK, AMP-activated protein kinase, ACC2, acetyl-CoA carboxylase 2; CPT1, carnitine palmitoyltransferase I; FAO, fatty acid oxidation; TCA, tricarboxylic acid.
